alpha-mannan degradation locus of Salegentibacter sp. Hel_I_6 (PUL0160)
============================================================

Experimentally studied polysaccharide utilization locus (dbCAN-PUL).
Substrate: alpha-mannan
Direction: degradation
Organism: Salegentibacter sp. Hel_I_6
Genome: NZ_JQNQ01000001.1, 1815119-1861584
Loci: FG27_RS08030-FG27_RS08170 (FG27draft_1658-FG27draft_1687)
Evidence: mass spectrometry, sequence homology analysis
PMID: 30246424
CAZyme families: AA3,CBM32,GH125,GH2,GH43_34,GH76,GH92
Paper: Alpha- and beta-mannan utilization by marine Bacteroidetes. 30246424, Environ Microbiol. 2018 Nov;20(11):4127-4140. doi: 10.1111/1462-2920.14414. Epub 2018 Oct 16.

Marine microscopic algae carry out about half of the global carbon dioxide fixation into organic matter. They provide organic substrates for marine microbes such as members of the Bacteroidetes that degrade algal polysaccharides using carbohydrate-active enzymes (CAZymes). In Bacteroidetes genomes CAZyme encoding genes are mostly grouped in distinct regions termed polysaccharide utilization loci (PULs). While some studies have shown involvement of PULs in the degradation of algal polysaccharides, the specific substrates are for the most part still unknown. We investigated four marine Bacteroidetes isolated from the southern North Sea that harbour putative mannan-specific PULs. These PULs are similarly organized as PULs in human gut Bacteroides that digest alpha- and beta-mannans from yeasts and plants respectively. Using proteomics and defined growth experiments with polysaccharides as sole carbon sources we could show that the investigated marine Bacteroidetes express the predicted functional proteins required for alpha- and beta-mannan degradation. Our data suggest that algal mannans play an as yet unknown important role in the marine carbon cycle, and that biochemical principles established for gut or terrestrial microbes also apply to marine bacteria, even though their PULs are evolutionarily distant.

Genes in order:

FG27_RS08030, 1-927 (-): hydroxypyruvate isomerase family protein
FG27_RS08035, 1110-2423 (-): transporter, TC 2.A.1.7.10
FG27_RS08040, 2427-4796 (-): CAZyme, GH92
FG27_RS08045, 4838-7132 (-): CAZyme, GH92
FG27_RS08050, 7144-8169 (-): CAZyme, GH43_34
FG27_RS08055, 8185-8883 (-): gluconate 2-dehydrogenase subunit 3 family protein
FG27_RS08060, 8895-10622 (-): CAZyme, AA3
FG27_RS08065, 10640-11764 (-): ROK family protein
FG27_RS08070, 11806-13239 (-): CAZyme, GH125
FG27_RS08075, 13310-13984 (-): basic secretory protein-like protein
FG27_RS08080, 14318-15118 (-): CAZyme, CBM32
FG27_RS08085, 15133-16749 (-): transporter, TC 8.A.46.1.1
FG27_RS08090, 16762-19824 (-): transporter, TC 1.B.14.6.1
FG27_RS08095, 19944-22241 (-): CAZyme, GH92
FG27_RS08100, 22168-23112 (-): hypothetical protein
FG27_RS08105, 23292-25379 (+): CAZyme, GH92
FG27_RS08110, 25376-26605 (+): fibronectin type III domain-containing protein
FG27_RS08115, 26950-28428 (+): Gfo/Idh/MocA family protein
FG27_RS08120, 28475-29302 (+): 3-keto-disaccharide hydrolase
FG27_RS19385, 29403-29633 (+): hypothetical protein
FG27_RS19515, 29569-29949 (+): transposase
FG27_RS19520, 29888-30256 (+): transposase
FG27_RS19525, 30217-30546 (+): transposase
FG27_RS08130, 30613-31431 (-): alpha/beta hydrolase
FG27_RS08135, 31564-33768 (-): CAZyme, GH92
FG27_RS08140, 33789-34955 (-): CAZyme, GH76
FG27_RS08145, 35081-36112 (-): transcription factor, LacI,DBD-SUPERFAMILY + 0044558
FG27_RS19130, 36228-36389 (-): hypothetical protein
FG27_RS19240, 36610-36861 (-): hypothetical protein
FG27_RS19245, 36864-37709 (-): hypothetical protein
FG27_RS19250, 37746-38696 (-): hypothetical protein
FG27_RS08155, 39107-40924 (-): CAZyme, GH2
FG27_RS08160, 41092-42870 (-): class I mannose-6-phosphate isomerase
FG27_RS08165, 42953-45313 (-): CAZyme, GH92
FG27_RS08170, 45324-46466 (-): transporter, TC 2.A.1.7.16